Efhd2: innate immunity interactions
Curated in InnateDB. Organism: Mus musculus.

- Cd40 interacts with Efhd2 (physical association). anti bait coimmunoprecipitation, T cell, spleen, PMID 22685601